microRNA: mmu-miR-302b-3p
Species: Mus musculus
Database: DIANA-TarBase

Targets supported by HITS-CLIP (104):
Gga1, Tpcn1, Ampd3, Xbp1, Atg13, Acvr2a, Sos1, Arid4b, Ninl, 6030458C11Rik, Mat2a, Ube2b, Rrm2, Cish, Slc35a2, Rreb1, Ncoa7, Kat6a, Eif4a1, Zfp367, Cltc, Atp5f1a, Zranb3, Usb1, Supt4a,
Trip12, Trp53inp1, Ahcyl2, Virma, Epn1, Anapc5, Rragd, Dgka, Ptges3, Eif4g2, Hmgcs1, Atp6v1b2, Mcm3, Fam169a, Tnfrsf12a, Vcpip1, Actb, Zcchc24, Usp32, Abca1, Cbx6, Taok1, Slc22a23, Tfrc, Zfp60,
Il6ra, Ddit4, Zbtb38, Enc1, Irf1, Prkar2a, Slmap, Mfsd2a, Trappc10, Atf4, Tmem184b, Senp3, Nfyb, Mbnl1, Alg9, Tmem248, Zfp800, Ubap2, Pik3c2b, Ptprf, Cct2, Polq, Arid5b, Prr5, Eif4g1,
Fbxw8, Rpap1, Gpr107, Rpl4, Ftsj3, Osm, Stk11, Dnajc3, Riok3, Jarid2, Cd37, Peg3, Srpk1, Otud4, Prkaa1, Mtmr3, Pdcd11, Nrgn, Dsg2, Cct5, Trim71, Tars1, Txnip, Kmt2d, Bcl2,
Nucleolin, Mfsd12, Ell2, Mtch1
